Pathway: 7,8-dihydroneopterin triphosphate biosynthesis
Organism: Bifidobacterium longum (strain NCC 2705)

Class: Cofactor biosynthesis

Sub-pathway: 7,8-dihydroneopterin triphosphate from GTP
Step 1 of 1: GTP cyclohydrolase 1, gene folE (BL1683), UniProt Q8G3S1, EC 3.5.4.16
  GTP + H2O = 7,8-dihydroneopterin 3'-triphosphate + formate + H(+) [RHEA:17473]
  Evidence for the pathway: by sequence model
